SynGO synapse annotation of Marcksl1
Organism: Rattus norvegicus
Type: Gene Ontology causal activity model
Rationale: MacMARCKS was identified as an interaction partner of the presynaptic metabotropic glutamate receptor mGluR7 in a Y2H screen. Endogenous mGluR7 can be immunoprecipitated from cultured cerebellar granule cells and MacMARCKs can be co-immunoprecipitated (Fig. 5a). Overexpression of myc-tagged mGluR7 and GFP-tagged MacMARCKS in cultured cerebellar granule cells induces localization of both proteins to the plasma membrane of the soma and dendrites as assessed by ICC (Fig. 5f). Expression of a mGluR7 mutant devoid of the binding domain to MacMARCKS (mGluR7(ΔMacMARCKS) causes a retention of MacMARCKS in the cytoplasm of the cell (Fig. 5g). mGluR7 is involved in promoting G-protein-mediated inhibition of voltage-sensitive calcium channels (VSCCs). Co-expression of mGluR7A and MacMARCKS in cultured cerebellar granule cells strongly reduces tonic inhibition of VSCCs (Fig. 6b1) indicating an indirect role of MacMARCKS for the regulation of voltage-cated calcium channel activity. Antibody for WB was generated using purified GST-MacMARCKS fusion protein. Authors specify that the antibody was "not optimal for immunofluorescent labelling", therefore GFP-tagged MacMARCKS was overexpressed in cells for ICC. No KO-control. 25/8/2017 Pim - The MacMARCKS protein is inferred to exert the function at the presynapse based on (1) the mentioned presynaptic localization of the mGLUR7 and (2) the presence of MacMARCKs/MRP/MARCKSL1 in brain synapses (ticket #833). Experimental description: [...] a new-born rat brain cDNA library subcloned into the pAD vector were sequentially transformed into... To generate a MAcMARCKs expression plasmid, the entire coding sequence of MacMARCKs was amplified by PCR from the isolated pAD clone using...
Gene products: Marcksl1

Annotated activities:
1. activity of Marcksl1 [PMID 16987251]
   part of: regulation of presynaptic cytosolic calcium ion concentration (occurs in cerebellum) [PMID 16987251]